A drug

## Properties
Formula: C7H9N2O. I
Exact mass: 263.976
Mol weight: 264.0636

## Efficacy
Antidote (organicphosphorus compound), Acetylcholinesterase (AChE) reactivator

## Targets
ACHE

## Pathways of the targets
Glycerophospholipid metabolism (hsa00564)
Cholinergic synapse (hsa04725)

Name of this drug: Pralidoxime iodide (JAN/USAN)
KEGG drug D01572
Also called: Pam (TN)

## Classification
Anatomical Therapeutic Chemical (ATC) classification > V VARIOUS > V03 ALL OTHER THERAPEUTIC PRODUCTS > V03A ALL OTHER THERAPEUTIC PRODUCTS > V03AB Antidotes > V03AB04 Pralidoxime
Therapeutic category of drugs in Japan > 3  Agents affecting metabolism > 39  Other agents affecting metabolism > 392  Antidotes > 3929  Others
Target-based classification of drugs > Enzymes > Hydrolases (EC3) > Carboxylic-ester hydrolases > ACHE

## Comment
Therapeutic category: 3929
ATC code: V03AB04
Chemical structure group: DG01153
Product (DG01153): D00469<US> D01572<JP>

## Cross-references
CAS: 94-63-3
PubChem: 7848635
ChEBI: 32038
LigandBox: D01572
NIKKAJI: J516.806F
